Target: LHX6
Organism: Homo sapiens
Identifier: Q9UPM6
Protein name: LIM/homeobox protein Lhx6

Regulation collected from pathway and interaction resources:
AR (Androgen receptor) regulates transcription of LHX6 [HTRIdb; PMID 20610535]
PITX2 (Pituitary homeobox 2) induces transcription of LHX6 [ExTRI, TRRUST, DoRothEA confidence D; PMID 23229549]
hsa-miR-1290 targets the mRNA of LHX6 [miRTarBase; PMID 34729246]
Binding partners, no direction known: LDB1 [HINT, HuRI, IntAct; PMID 33961781, 25416956]

Intercellular roles and location: intracellular